MNXR168165: reaction in the MetaNetX namespace

Reaction: 1,2-dihexadecanoyl-sn-glycero-3-phospho-(1D-myo-inositol-3,5-bisphosphate) + H(+) + ADP = 1,2-dihexadecanoyl-sn-glycero-3-phospho-(1D-myo-inositol-3-phosphate) + ATP
Mass and charge balanced.
Compounds:
- 1,2-dihexadecanoyl-sn-glycero-3-phospho-(1D-myo-inositol-3,5-bisphosphate) (MNXM146033; chebi:78994), C41H76O19P3, charge -5, SMILES CCCCCCCCCCCCCCCC(=O)OC[C@H](COP(=O)([O-])O[C@@H]1[C@H](O)[C@H](OP(=O)([O-])[O-])[C@@H](O)[C@H](OP(=O)([O-])[O-])[C@H]1O)OC(=O)CCCCCCCCCCCCCCC
- H(+) (MNXM1; mnx:PROTON), H, charge 1, SMILES [H+]
- ADP (MNXM40333; chebi:456216), C10H12N5O10P2, charge -3, SMILES NC1=NC=NC2=C1N=CN2[C@@H]1O[C@H](COP(=O)([O-])OP(=O)([O-])[O-])[C@@H](O)[C@H]1O
- 1,2-dihexadecanoyl-sn-glycero-3-phospho-(1D-myo-inositol-3-phosphate) (MNXM146034; chebi:78995), C41H77O16P2, charge -3, SMILES CCCCCCCCCCCCCCCC(=O)OC[C@H](COP(=O)([O-])O[C@@H]1[C@H](O)[C@H](OP(=O)([O-])[O-])[C@@H](O)[C@H](O)[C@H]1O)OC(=O)CCCCCCCCCCCCCCC
- ATP (MNXM3; chebi:30616), C10H12N5O13P3, charge -4, SMILES NC1=NC=NC2=C1N=CN2[C@@H]1O[C@H](COP(=O)([O-])OP(=O)([O-])OP(=O)([O-])[O-])[C@@H](O)[C@H]1O

The same reaction in each source database:
- Rhea 42348: 1,2-dihexadecanoyl-sn-glycero-3-phospho-(1D-myo-inositol-3-phosphate) + ATP = 1,2-dihexadecanoyl-sn-glycero-3-phospho-(1D-myo-inositol-3,5-bisphosphate) + ADP + H(+)
